EC 6.4.1.2: acetyl-CoA carboxylase (BRENDA) (part 9 of 18)
Reaction: ATP + acetyl-CoA + HCO3- = ADP + phosphate + malonyl-CoA

Ki:
- dissociation constants of inhibitors CP-640186 and CP-640188; Homo sapiens [Zhang 2004b]
- inhibition kinetics; Staphylococcus aureus, Escherichia coli [Freiberg 2004]
- kinetics; Saccharomyces cerevisiae [Zhang 2004b]
- product inhibition kinetics, detailed overview; Homo sapiens [Kaushik 2009]
- soraphen A dissociation constant is 0.8 nM; Ustilago maydis [Weatherly 2004]
- 0.0000021 mM for soraphen A (recombinant enzyme, pH 8.0, 30°C); Ustilago maydis [Weatherly 2004]
- 0.000005 mM for moiramide B; Escherichia coli [Tong 2005]
- 0.0008 mM for palmitoyl-CoA; Homo sapiens [Cheng 2007]
- 0.0012 mM for heparin (versus malonyl-CoA); Escherichia coli [Benson 2008]
- 0.0022 mM for heparin (versus biocytin); Escherichia coli [Benson 2008]
- 0.0049 mM for CP-640186; Saccharomyces cerevisiae [Zhang 2004b]
- 0.009 mM for malonyl-CoA; Homo sapiens [Cheng 2007]
- 0.0342 mM for single-stranded DNA (versus biocytin); Escherichia coli [Benson 2008]
- 0.085 mM for single-stranded DNA (versus malonyl-CoA); Escherichia coli [Benson 2008]
- 0.088 mM for palmitoyl-acyl carrier protein (pH 7.8, temperature not specified in the publication); Escherichia coli [Evans 2017]
- 0.5 mM for Haloxyfop; Saccharomyces cerevisiae [Zhang 2003]

IC50:
- 0.000001 mM for 6-fluoro-pyridine-2-carboxylic acid [(S)-2-[(S)-2-methyl-1-((3R,4S)-4-methyl-2,5-dioxo-pyrrolidine-3-carbonyl)-propylcarbamoyl]-1-phenyl-ethyl]-amide (IC50 for the purified recombinant subunits AccA and AccD is 1 nM); Escherichia coli [Freiberg 2004]
- 0.000002 mM for 1'-[(2,6-diphenylpyridin-4-yl)carbonyl]-7-methyl-6-morpholin-4-ylspiro[chromene-2,4'-piperidin]-4(3H)-one; Mus musculus [Shinde 2008]
- 0.000004 mM for (E)-3-benzo[1,3]dioxol-5-yl-N-[(S)-2-[(S)-2-methyl-1-((3R,4S)-4-methyl-2,5-dioxo-pyrrolidine-3-carbonyl)-propylcarbamoyl]-1-phenyl-ethyl]-acrylamide (IC50 for the purified recombinant subunits AccA and AccD is 4 nM); Escherichia coli [Freiberg 2004]
- 0.000004 mM for N-[1-methyl-3-[2-(4-propoxyphenoxy)-1,3-thiazol-5-yl]prop-2-yn-1-yl]acetamide (isozyme ACC2); Homo sapiens [Clark 2007]
- 0.0000044 mM for 1-[3-([4-[(5S)-3,3-dimethyl-1-oxo-2-oxa-7-azaspiro[4.5]dec-7-yl]piperidin-1-yl]carbonyl)-6-methylthieno[2,3-b]pyridin-2-yl]-3-methylurea (pH and temperature not specified in the publication); Homo sapiens [Kamata 2012a]
- 0.0000044 mM for N-(1-methyl-3-[2-[4-(1-methylethoxy)phenoxy]-1,3-thiazol-5-yl]prop-2-yn-1-yl)acetamide (isozyme ACC2); Homo sapiens [Clark 2006]
- 0.0000045 mM for 1'-[(7-methyl-1H-indazol-5-yl)carbonyl]-6-(1H-pyrazol-3-yl)spiro[chromene-2,4'-piperidin]-4(3H)-one (ACC2); Homo sapiens [Corbett 2010]
- 0.0000045 mM for 1-[(7-methyl-1H-indazol-5-yl)carbonyl]-5'-(propan-2-yloxy)spiro[piperidine-4,2'-pyrano[3,2-c]pyridin]-4'(3'H)-one (ACC2); Homo sapiens [Corbett 2010]
- 0.0000049 mM for 1-(3-[[4-(1',3'-dioxotetrahydro-1H-spiro[piperidine-3,2'-pyrazolo[1,2-a]pyridazin]-1-yl)piperidin-1-yl]carbonyl]-7-methoxy-1-benzothiophen-2-yl)-3-ethylurea (pH and temperature not specified in the publication); Homo sapiens [Kamata 2012b]
- 0.000005 mM for N-(3-[2-[4-(cyclopentylmethoxy)phenoxy]-1,3-thiazol-5-yl]-1-methylprop-2-yn-1-yl)acetamide (isozyme ACC2); Homo sapiens [Clark 2006]
- 0.0000059 mM for 1-(3-[[4-(1',3'-dioxotetrahydro-1H-spiro[piperidine-3,2'-pyrazolo[1,2-a]pyridazin]-1-yl)piperidin-1-yl]carbonyl]-7-methoxy-1-benzothiophen-2-yl)urea (pH and temperature not specified in the publication); Homo sapiens [Kamata 2012b]
- 0.000006 mM for 1'-[(2,6-diphenylpyridin-4-yl)carbonyl]-6-morpholin-4-ylspiro[chromene-2,4'-piperidin]-4(3H)-one; Mus musculus [Shinde 2008]
- 0.000006 mM for moiramide B (i.e. (2E,4E)-hexa-2,4-dienoic acid [(S)-2-[(S)-2-methyl-1-((3R,4S)-4-methyl-2,5-dioxo-pyrrolidine-3-carbonyl)-propylcarbamoyl]-1-phenyl-ethyl]-amide, competitive with respect to malonyl-CoA, noncompetitive to biocytin, IC50 for the purified recombinant su); Escherichia coli [Freiberg 2004]
- 0.000006 mM for N-[1'-[(2,6-diphenylpyridin-4-yl)carbonyl]-4-oxo-3,4-dihydrospiro[chromene-2,4'-piperidin]-6-yl]butanamide; Mus musculus [Shinde 2008]
- 0.0000061 mM for 1'-[(7-methyl-1H-indazol-5-yl)carbonyl]-6-(1-methyl-1H-pyrazol-3-yl)spiro[chromene-2,4'-piperidin]-4(3H)-one (ACC2); Homo sapiens [Corbett 2010]
- 0.0000061 mM for 1-(3-[[4-(1',3'-dioxotetrahydro-1H-spiro[piperidine-3,2'-pyrazolo[1,2-a]pyridazin]-1-yl)piperidin-1-yl]carbonyl]-7-methoxy-1-benzothiophen-2-yl)-3-methylurea (pH and temperature not specified in the publication); Homo sapiens [Kamata 2012b]
- 0.0000064 mM for 6-(3,5-dimethyl-1,2-oxazol-4-yl)-1'-[(7-methyl-1H-indazol-5-yl)carbonyl]spiro[chromene-2,4'-piperidin]-4(3H)-one (ACC2); Homo sapiens [Corbett 2010]
- 0.0000065 mM for 5-methoxy-1'-[(7-methyl-1H-indazol-5-yl)carbonyl]spiro[chromene-2,4'-piperidin]-4(3H)-one (ACC2); Homo sapiens [Corbett 2010]
- 0.000007 mM for N-(1-[4'-(4-phenoxyphenoxy)biphenyl-4-yl]ethyl)acetamide (ACC2); Homo sapiens [Haque 2009]
- 0.000007 mM for N-(3-[2-[4-(cyclopropylmethoxy)phenoxy]-1,3-thiazol-5-yl]-1-methylprop-2-yn-1-yl)acetamide (isozyme ACC2); Homo sapiens [Clark 2007]
- 0.0000074 mM for 1'-[(7-methyl-1H-indazol-5-yl)carbonyl]-6-(1H-pyrazol-4-yl)spiro[chromene-2,4'-piperidin]-4(3H)-one (ACC1); Rattus norvegicus [Corbett 2010]
- 0.0000075 mM for 1'-[(7-methyl-1H-indazol-5-yl)carbonyl]-6-(1-methyl-1H-pyrazol-4-yl)spiro[chromene-2,4'-piperidin]-4(3H)-one (ACC1); Rattus norvegicus [Corbett 2010]
- 0.0000076 mM for 1'-[(7-methyl-1H-indazol-5-yl)carbonyl]-6-(5-methyl-1H-pyrazol-3-yl)spiro[chromene-2,4'-piperidin]-4(3H)-one (ACC2); Homo sapiens [Corbett 2010]
- 0.000008 mM for 6-fluoro-pyridine-2-carboxylic acid [(S)-2-[(S)-2-methyl-1-((3R,4S)-4-methyl-2,5-dioxo-pyrrolidine-3-carbonyl)-propylcarbamoyl]-1-phenyl-ethyl]-amide (IC 50 for the wild-type enzyme in crude extract 8 nM); Escherichia coli [Freiberg 2004]
- 0.000008 mM for pseudopeptide pyrrolidinedione inhibitor (pH 8, 20°C); Klebsiella pneumoniae [Alves 2011]
- 0.0000081 mM for 1-(3-[[4-(2,3-diethyl-1,4-dioxo-2,3,7-triazaspiro[4.5]dec-7-yl)piperidin-1-yl]carbonyl]-1-benzothiophen-2-yl)-3-methylurea (pH and temperature not specified in the publication); Homo sapiens [Kamata 2012b]
- 0.0000084 mM for 1-[4-[(4-[4-[(2-[2-[(dimethylamino)methyl]-3-methyl-2,3-dihydro-1H-indol-5-yl]-6-phenylpyridin-4-yl)carbonyl]piperazin-1-yl]piperidin-1-yl)carbonyl]piperidin-1-yl]ethanone (in 250 mM phosphate buffer, at 37°C, pH not specified in the publication); Homo sapiens [Chonan 2010]
- 0.0000085 mM for 1-[3-([4-[(5S)-1,3-dioxo-2-(propan-2-yl)-2,7-diazaspiro[4.5]dec-7-yl]piperidin-1-yl]carbonyl)-6-methylthieno[2,3-b]pyridin-2-yl]-3-ethylurea (pH and temperature not specified in the publication); Homo sapiens [Kamata 2012a]
- 0.000009 mM for 1-ethyl-3-[6-methyl-3-([4-[(5S)-1-oxo-2-(propan-2-yl)-2,7-diazaspiro[4.5]dec-7-yl]piperidin-1-yl]carbonyl)thieno[2,3-b]pyridin-2-yl]urea (pH and temperature not specified in the publication); Homo sapiens [Kamata 2012a]
- 0.000009 mM for N-(1-methyl-3-[2-[2-methyl-4-(2-methylpropoxy)phenoxy]-1,3-thiazol-5-yl]prop-2-yn-1-yl)acetamide (isozyme ACC2); Homo sapiens [Clark 2007]
- 0.0000097 mM for 5-[4-[(4-[1-[(1-acetylpiperidin-4-yl)carbonyl]piperidin-4-yl]piperazin-1-yl)carbonyl]-6-phenylpyridin-2-yl]-2-methyl-2,3-dihydro-1H-indole-3-carbonitrile (in 250 mM phosphate buffer, at 37°C, pH not specified in the publication); Homo sapiens [Chonan 2010]
- 0.00001 mM for N-(1-methyl-3-[2-[4-(2-methylpropoxy)phenoxy]-1,3-thiazol-5-yl]prop-2-yn-1-yl)acetamide (isozyme ACC2); Homo sapiens [Clark 2006]
- 0.000011 mM for (E)-3-benzo[1,3]dioxol-5-yl-N-[(S)-2-[(S)-2-methyl-1-((3R,4S)-4-methyl-2,5-dioxo-pyrrolidine-3-carbonyl)-propylcarbamoyl]-1-phenyl-ethyl]-acrylamide (IC50 for the wild-type enzyme in crude extract 11 nM); Escherichia coli [Freiberg 2004]
- 0.000011 mM for 5-[(5-methoxy-4-oxo-3,4-dihydro-1'H-spiro[chromene-2,4'-piperidin]-1'-yl)carbonyl]-N-methyl-1H-indole-2-carboxamide (ACC2); Homo sapiens [Corbett 2010]
- 0.000011 mM for N-(3-[2-[2-fluoro-4-(2-methylpropoxy)phenoxy]-1,3-thiazol-5-yl]-1-methylprop-2-yn-1-yl)acetamide (isozyme ACC2); Homo sapiens [Clark 2007]
- 0.000011 mM for N-(4-hydroxy-3-methoxycyclohexa-2,5-dien-1-yl)acetamide (ACC2); Homo sapiens [Corbett 2010]
- 0.000012 mM for 1,1,1-trifluoro-2-methylpropan-2-yl 4-[4-([2-[(ethylcarbamoyl)amino]thieno[3,2-b]pyridin-3-yl]carbonyl)piperazin-1-yl]piperidine-1-carboxylate hydrochloride (in 60.6 mM Tris acetate, pH 7.5, 0.00132 mM beta-mercaptoethanol, 5 mM magnesium acetate, 8 mM magnesium sulfate, 10 mM sodium citrate and 1 mg/ml bovine serum albumin, at 37°C); Homo sapiens [Chonan 2011]
- 0.000012 mM for 1-[(3,7-dimethyl-1H-indazol-5-yl)carbonyl]-5'-(propan-2-yloxy)spiro[piperidine-4,2'-pyrano[3,2-c]pyridin]-4'(3'H)-one (ACC1); Rattus norvegicus [Corbett 2010]
- 0.000012 mM for 5-methoxy-1'-([2-(pyridin-2-yl)-1H-benzimidazol-5-yl]carbonyl)spiro[chromene-2,4'-piperidin]-4(3H)-one (ACC2); Homo sapiens [Corbett 2010]
- 0.000012 mM for N-(1-[4'-(3-butoxyphenoxy)biphenyl-4-yl]ethyl)acetamide (ACC2); Homo sapiens [Haque 2009]
- 0.000012 mM for N-(3-[2-[2-chloro-4-(2-methylpropoxy)phenoxy]-1,3-thiazol-5-yl]-1-methylprop-2-yn-1-yl)acetamide (isozyme ACC2); Homo sapiens [Clark 2007]
- 0.000013 mM for 1-[3-([4-[(5S)-3,3-dimethyl-1-oxo-2-oxa-7-azaspiro[4.5]dec-7-yl]piperidin-1-yl]carbonyl)-1-benzothiophen-2-yl]-3-ethylurea (pH and temperature not specified in the publication); Homo sapiens [Kamata 2012a]
- 0.000013 mM for 6-(3,5-dimethyl-1,2-oxazol-4-yl)-1'-[(7-methyl-1H-indazol-5-yl)carbonyl]spiro[chromene-2,4'-piperidin]-4(3H)-one (ACC1); Rattus norvegicus [Corbett 2010]
- 0.000013 mM for andrimid (i.e. (2E,4E,6E)-octa-2,4,6-trienoic acid [(S)-2-[(S)-2-methyl-1-((3R,4S)-4-methyl-2,5-dioxo-pyrrolidine-3-carbonyl)-propylcarbamoyl]-1-phenyl-ethyl]-amide, IC50 for the purified recombinant subunits AccA and AccD is 13 nM); Escherichia coli [Freiberg 2004]
- 0.000013 mM for N-(1-[4'-(3-butoxyphenoxy)biphenyl-4-yl]ethyl)acetamide (ACC1); Homo sapiens [Haque 2009]
- 0.000013 mM for N-(1-methyl-3-[2-[3-(2-methylpropoxy)phenoxy]-1,3-thiazol-5-yl]prop-2-yn-1-yl)acetamide (isozyme ACC2); Homo sapiens [Clark 2006, Clark 2007]
- 0.000013 mM for N-(3-[2-[4-(cyclopentyloxy)phenoxy]-1,3-thiazol-5-yl]-1-methylprop-2-yn-1-yl)acetamide (isozyme ACC2); Homo sapiens [Clark 2006]
- 0.000013 mM for N-3-[2-[2-chloro-(4-propoxyphenoxy)-1,3-thiazol-5-yl]-1-methylprop-2-yn-1-yl]acetamide (isozyme ACC2); Homo sapiens [Clark 2007]
- 0.000014 mM for 1'-[(2,6-diphenylpyridin-4-yl)carbonyl]-7-(2-oxopyrrolidin-1-yl)spiro[chromene-2,4'-piperidin]-4(3H)-one; Mus musculus [Shinde 2008]
- 0.000014 mM for 1-(3-[[4-(3,3-dimethyl-1-oxo-2-oxa-7-azaspiro[4.5]dec-7-yl)piperidin-1-yl]carbonyl]-6-methylthieno[2,3-b]pyridin-2-yl)-3-ethylurea (pH and temperature not specified in the publication); Homo sapiens [Kamata 2012a]
- 0.000014 mM for N-(1-[4'-(4-phenoxyphenoxy)biphenyl-4-yl]ethyl)acetamide (ACC1); Homo sapiens [Haque 2009]
- 0.000014 mM for N-(1-[4'-(4-propoxyphenoxy)biphenyl-4-yl]ethyl)acetamide (ACC2); Homo sapiens [Haque 2009]
- 0.000014 mM for N-(1-methyl-3-[2-[3-(1-methylethoxy)phenoxy]-1,3-thiazol-5-yl]prop-2-yn-1-yl)acetamide (isozyme ACC2); Homo sapiens [Clark 2006]
- 0.000015 mM for 1-[3-([4-[1,3-dioxo-2-(propan-2-yl)-2,7-diazaspiro[4.5]dec-7-yl]piperidin-1-yl]carbonyl)-6-ethylthieno[2,3-b]pyridin-2-yl]-3-ethylurea (pH and temperature not specified in the publication); Homo sapiens [Kamata 2012a]
- 0.000015 mM for 1-ethyl-3-[6-ethyl-3-([4-[2-methyl-4-oxo-3-(propan-2-yl)-1,3,7-triazaspiro[4.5]dec-1-en-7-yl]piperidin-1-yl]carbonyl)thieno[2,3-b]pyridin-2-yl]urea (pH and temperature not specified in the publication); Homo sapiens [Kamata 2012a]
- 0.000015 mM for N-[(2S)-4-(4-[[6-(propan-2-yloxy)pyridin-3-yl]oxy]phenyl)butan-2-yl]acetamide (isoform ACC2, in 50 mM Tris-acetate, at 37°C, pH not specified in the publication); Homo sapiens [Keil 2010]
- 0.000016 mM for 1-(3-[[4-(3,3-dimethyl-1-oxo-2-oxa-7-azaspiro[4.5]dec-7-yl)piperidin-1-yl]carbonyl]thieno[2,3-b]pyridin-2-yl)-3-ethylurea (pH and temperature not specified in the publication); Homo sapiens [Kamata 2012a]
- 0.000016 mM for 5-[(5-methoxy-4-oxo-3,4-dihydro-1'H-spiro[chromene-2,4'-piperidin]-1'-yl)carbonyl]-1H-indole-2-carboxamide (ACC2); Homo sapiens [Corbett 2010]
- 0.000016 mM for 5-methoxy-1'-[(2-phenyl-1H-benzimidazol-5-yl)carbonyl]spiro[chromene-2,4'-piperidin]-4(3H)-one (ACC1); Rattus norvegicus [Corbett 2010]
- 0.000016 mM for 5-methoxy-1'-[(2-phenyl-1H-benzimidazol-5-yl)carbonyl]spiro[chromene-2,4'-piperidin]-4(3H)-one (ACC2); Homo sapiens [Corbett 2010]
- 0.000016 mM for N-(1-[4'-(3-phenoxyphenoxy)biphenyl-4-yl]ethyl)acetamide (ACC2); Homo sapiens [Haque 2009]
- 0.000016 mM for N-(3,4-dimethoxyphenyl)acetamide (ACC2); Homo sapiens [Corbett 2010]
- 0.000016 mM for N-(3-[2-[4-(cyclohexyloxy)phenoxy]-1,3-thiazol-5-yl]-1-methylprop-2-yn-1-yl)acetamide (isozyme ACC2); Homo sapiens [Clark 2006]
- 0.000016 mM for N-(3-[2-[4-(cyclopropyloxy)phenoxy]-1,3-thiazol-5-yl]-1-methylprop-2-yn-1-yl)acetamide (isozyme ACC2); Homo sapiens [Clark 2007]
- 0.000017 mM for 1'-[(7-methyl-1H-indazol-5-yl)carbonyl]-6-(2-methyl-1,3-oxazol-5-yl)spiro[chromene-2,4'-piperidin]-4(3H)-one (ACC1); Rattus norvegicus [Corbett 2010]
- 0.000017 mM for 1-[3-([4-[2,4-dioxo-3-(propan-2-yl)-1,3,7-triazaspiro[4.5]dec-7-yl]piperidin-1-yl]carbonyl)-6-ethylthieno[2,3-b]pyridin-2-yl]-3-ethylurea (pH and temperature not specified in the publication); Homo sapiens [Kamata 2012a]
- 0.000017 mM for 1-[3-([4-[3-ethyl-4-oxo-2-(propan-2-yl)-1,3,7-triazaspiro[4.5]dec-1-en-7-yl]piperidin-1-yl]carbonyl)-1-benzothiophen-2-yl]urea (pH and temperature not specified in the publication); Homo sapiens [Kamata 2012a]
- 0.000017 mM for 1-fluoro-2-methylpropan-2-yl 4-[4-([2-[(ethylcarbamoyl)amino]-1-benzothiophen-3-yl]carbonyl)piperazin-1-yl]-piperidine-1-carboxylate hydrochloride (in 60.6 mM Tris acetate, pH 7.5, 0.00132 mM beta-mercaptoethanol, 5 mM magnesium acetate, 8 mM magnesium sulfate, 10 mM sodium citrate and 1 mg/ml bovine serum albumin, at 37°C); Homo sapiens [Chonan 2011]
- 0.000017 mM for N-(1-(4'-[4-(propan-2-yloxy)phenoxy]biphenyl-4-yl)ethyl)acetamide (ACC1); Homo sapiens [Haque 2009]
- 0.000017 mM for N-(1-[4'-(4-propoxyphenoxy)biphenyl-4-yl]ethyl)acetamide (ACC1); Homo sapiens [Haque 2009]
- 0.0000175 mM for N-(2,6-dimethyl-4-oxocyclohexa-2,5-dien-1-yl)acetamide (ACC1); Rattus norvegicus [Corbett 2010]
- 0.000018 mM for 1'-[(7-methyl-1H-indazol-5-yl)carbonyl]-6-(1H-pyrazol-3-yl)spiro[chromene-2,4'-piperidin]-4(3H)-one (ACC1); Rattus norvegicus [Corbett 2010]
- 0.000018 mM for 1'-[(7-methyl-1H-indazol-5-yl)carbonyl]-6-(5-methyl-1H-pyrazol-3-yl)spiro[chromene-2,4'-piperidin]-4(3H)-one (ACC1); Rattus norvegicus [Corbett 2010]
- 0.000018 mM for 1-methyl-3-[3-([4-[1-oxo-2-(propan-2-yl)-2,7-diazaspiro[4.5]dec-7-yl]piperidin-1-yl]carbonyl)-1-benzothiophen-2-yl]urea (pH and temperature not specified in the publication); Homo sapiens [Kamata 2012a]
- 0.000018 mM for N-(1-methyl-3-[2-[2-methyl-3-(2-methylpropoxy)phenoxy]-1,3-thiazol-5-yl]prop-2-yn-1-yl)acetamide (isozyme ACC2); Homo sapiens [Clark 2007]
- 0.000019 mM for 1'-[(7-methyl-1H-indazol-5-yl)carbonyl]-6-(2-methyl-1,3-oxazol-4-yl)spiro[chromene-2,4'-piperidin]-4(3H)-one (ACC1); Rattus norvegicus [Corbett 2010]
- 0.000019 mM for 5-methoxy-1'-([2-(1-methyl-1H-pyrazol-3-yl)-1H-benzimidazol-5-yl]carbonyl)spiro[chromene-2,4'-piperidin]-4(3H)-one (ACC1); Rattus norvegicus [Corbett 2010]
- 0.000019 mM for 5-methoxy-1'-([2-(1-methyl-1H-pyrazol-3-yl)-1H-benzimidazol-5-yl]carbonyl)spiro[chromene-2,4'-piperidin]-4(3H)-one (ACC2); Homo sapiens [Corbett 2010]
- 0.000019 mM for 5-methoxy-1'-([2-(pyridin-3-yl)-1H-benzimidazol-5-yl]carbonyl)spiro[chromene-2,4'-piperidin]-4(3H)-one (ACC2); Homo sapiens [Corbett 2010]
- 0.000019 mM for N-(1-methyl-3-[2-[4-(1-methylethoxy)phenoxy]-1,3-thiazol-5-yl]prop-2-yn-1-yl)acetamide (isozyme ACC2); Homo sapiens [Clark 2007]
- 0.000019 mM for N-(3-[2-[2-chloro-4-(cyclopropylmethoxy)phenoxy]-1,3-thiazol-5-yl]-1-methylprop-2-yn-1-yl)acetamide (isozyme ACC2); Homo sapiens [Clark 2007]
- 0.00002 mM for 1-(3-[[4-(2,3-dimethyl-1,4-dioxo-2,3,7-triazaspiro[4.5]dec-7-yl)piperidin-1-yl]carbonyl]-1-benzothiophen-2-yl)-3-ethylurea (pH and temperature not specified in the publication); Homo sapiens [Kamata 2012b]
- 0.00002 mM for 1-[(3,7-dimethyl-1H-indazol-5-yl)carbonyl]-5'-(propan-2-yloxy)spiro[piperidine-4,2'-pyrano[3,2-c]pyridin]-4'(3'H)-one (ACC2); Homo sapiens [Corbett 2010]
- 0.000021 mM for 1-(3-[[4-(1',3'-dioxotetrahydro-1H-spiro[piperidine-3,2'-pyrazolo[1,2-a]pyridazin]-1-yl)piperidin-1-yl]carbonyl]-7-methoxy-1-benzothiophen-2-yl)-3-ethylurea (pH and temperature not specified in the publication); Homo sapiens [Kamata 2012b]
- 0.000021 mM for 1-(4-[[4-(4-[[2-(1H-indol-5-yl)-6-(4-methoxyphenyl)pyridin-4-yl]carbonyl]piperazin-1-yl)piperidin-1-yl]carbonyl]piperidin-1-yl)ethanone (in 250 mM phosphate buffer, at 37°C, pH not specified in the publication); Homo sapiens [Chonan 2010]
- 0.000022 mM for 1-(3-[[4-(1',3'-dioxohexahydro-1H-spiro[piperidine-3,2'-pyrazolo[1,2-a][1,2]diazocin]-1-yl)piperidin-1-yl]carbonyl]-1-benzothiophen-2-yl)-3-ethylurea (pH and temperature not specified in the publication); Homo sapiens [Kamata 2012b]
- 0.000022 mM for 1-(3-[[4-(1',3'-dioxotetrahydro-1H-spiro[piperidine-3,2'-pyrazolo[1,2-a]pyridazin]-1-yl)piperidin-1-yl]carbonyl]-7-methoxy-1-benzothiophen-2-yl)urea (pH and temperature not specified in the publication); Homo sapiens [Kamata 2012b]
- 0.000022 mM for 1-ethyl-3-(3-[[4-(3-ethyl-2,4-dioxo-1,3,7-triazaspiro[4.5]dec-7-yl)piperidin-1-yl]carbonyl]-1-benzothiophen-2-yl)urea (pH and temperature not specified in the publication); Homo sapiens [Kamata 2012a]
- 0.000022 mM for 6,7-dimethyl-1'-[(7-methyl-1H-indazol-5-yl)carbonyl]spiro[chromene-2,4'-piperidin]-4(3H)-one (ACC1); Rattus norvegicus [Corbett 2010]
- 0.000023 mM for 1-(3-[[4-(2-ethyl-1,3-dioxo-2,7-diazaspiro[4.5]dec-7-yl)piperidin-1-yl]carbonyl]-1-benzothiophen-2-yl)urea (pH and temperature not specified in the publication); Homo sapiens [Kamata 2012a]
- 0.000023 mM for 5'-(butan-2-yloxy)-1-[(7-methyl-1H-indazol-5-yl)carbonyl]spiro[piperidine-4,2'-pyrano[3,2-c]pyridin]-4'(3'H)-one (ACC1); Rattus norvegicus [Corbett 2010]
- 0.000024 mM for N-[(1S)-1-[3-[(2S)-4-(4-ethoxy-2-methylphenyl)-2-methylpiperazin-1-yl]-1,2,4-oxadiazol-5-yl]ethyl]acetamide (pH and temperature not specified in the publication); Homo sapiens [Bourbeau 2013]
- 0.000024 mM for tert-butyl 4-[4-([2-[(ethylcarbamoyl)amino]-1-benzothiophen-3-yl]carbonyl)piperazin-1-yl]piperidine-1-carboxylate (in 60.6 mM Tris acetate, pH 7.5, 0.00132 mM beta-mercaptoethanol, 5 mM magnesium acetate, 8 mM magnesium sulfate, 10 mM sodium citrate and 1 mg/ml bovine serum albumin, at 37°C); Homo sapiens [Chonan 2011]
- 0.0000246 mM for 1-[(7-methyl-1H-indazol-5-yl)carbonyl]-6'-(1-methyl-1H-pyrazol-4-yl)spiro[piperidine-4,2'-pyrano[2,3-c]pyridin]-4'(3'H)-one (ACC1); Rattus norvegicus [Corbett 2010]
- 0.000025 mM for 1-(3-[[4-(1',3'-dioxotetrahydro-1H-spiro[piperidine-3,2'-pyrazolo[1,2-a]pyridazin]-1-yl)piperidin-1-yl]carbonyl]-7-methoxy-1-benzothiophen-2-yl)-3-methylurea (pH and temperature not specified in the publication); Homo sapiens [Kamata 2012b]
- 0.000026 mM for 1'-[(2,6-diphenylpyridin-4-yl)carbonyl]-7-morpholin-4-ylspiro[chromene-2,4'-piperidin]-4(3H)-one; Mus musculus [Shinde 2008]
- 0.000026 mM for 5-methoxy-1'-([2-(pyridin-2-yl)-1H-benzimidazol-5-yl]carbonyl)spiro[chromene-2,4'-piperidin]-4(3H)-one (ACC1); Rattus norvegicus [Corbett 2010]
- 0.000026 mM for 5-methoxy-1'-([2-(pyridin-2-yl)-1H-benzimidazol-5-yl]carbonyl)spiro[chromene-2,4'-piperidin]-4(3H)-one (ACC2); Homo sapiens [Corbett 2010]
- 0.000026 mM for 5-methoxy-1'-([2-(pyridin-3-yl)-1H-benzimidazol-5-yl]carbonyl)spiro[chromene-2,4'-piperidin]-4(3H)-one (ACC1); Rattus norvegicus [Corbett 2010]
- 0.000026 mM for 5-methoxy-1'-([2-(pyridin-3-yl)-1H-benzimidazol-5-yl]carbonyl)spiro[chromene-2,4'-piperidin]-4(3H)-one (ACC2); Homo sapiens [Corbett 2010]
- 0.000026 mM for 5-methoxy-1'-{[2-(pyridin-2-yl)-1H-benzimidazol-6-yl]carbonyl}spiro[chromene-2,4'-piperidin]-4(3H)-one (ACC2); Homo sapiens [Corbett 2010]
- 0.000026 mM for N-(3-[2-[3-(cyclohexyloxy)phenoxy]-1,3-thiazol-5-yl]-1-methylprop-2-yn-1-yl)acetamide (isozyme ACC2); Homo sapiens [Clark 2006]
- 0.000027 mM for 1'-[(2,6-diphenylpyridin-4-yl)carbonyl]-7-(4-methylpiperazin-1-yl)spiro[chromene-2,4'-piperidin]-4(3H)-one; Mus musculus [Shinde 2008]
- 0.000027 mM for 1,1,1-trifluoro-2-methylpropan-2-yl 4-[4-([2-[(ethylcarbamoyl)amino]-6-methoxy-1-benzothiophen-3-yl]carbonyl)piperazin-1-yl]piperidine-1-carboxylate hydrochloride (in 60.6 mM Tris acetate, pH 7.5, 0.00132 mM beta-mercaptoethanol, 5 mM magnesium acetate, 8 mM magnesium sulfate, 10 mM sodium citrate and 1 mg/ml bovine serum albumin, at 37°C); Homo sapiens [Chonan 2011]
- 0.000027 mM for 1-(3-[[4-(3,3-dimethyl-1-oxo-2-oxa-7-azaspiro[4.5]dec-7-yl)piperidin-1-yl]carbonyl]thieno[3,2-b]pyridin-2-yl)-3-ethylurea (pH and temperature not specified in the publication); Homo sapiens [Kamata 2012a]
- 0.000027 mM for 1-[4-([4-[4-([2-[4-(2-hydroxyethyl)phenyl]-6-phenylpyridin-4-yl]carbonyl)piperazin-1-yl]piperidin-1-yl]carbonyl)piperidin-1-yl]ethanone (in 250 mM phosphate buffer, at 37°C, pH not specified in the publication); Homo sapiens [Chonan 2010]
- 0.000027 mM for N-(3-[2-[4-(cyclohexylmethoxy)phenoxy]-1,3-thiazol-5-yl]-1-methylprop-2-yn-1-yl)acetamide (isozyme ACC2); Homo sapiens [Clark 2006]
- 0.000027 mM for N-(3-[2-[4-(cyclopentylmethoxy)phenoxy]-1,3-thiazol-5-yl]-1-methylprop-2-yn-1-yl)acetamide (isozyme ACC2); Homo sapiens [Clark 2007]
- 0.000028 mM for propan-2-yl 4-[4-([2-[(ethylcarbamoyl)amino]-1-benzothiophen-3-yl]carbonyl)piperazin-1-yl]piperidine-1-carboxylate (in 60.6 mM Tris acetate, pH 7.5, 0.00132 mM beta-mercaptoethanol, 5 mM magnesium acetate, 8 mM magnesium sulfate, 10 mM sodium citrate and 1 mg/ml bovine serum albumin, at 37°C); Homo sapiens [Chonan 2011]
- 0.000029 mM for N-(3-[2-[2-chloro-4-(cyclopentylmethoxy)phenoxy]-1,3-thiazol-5-yl]-1-methylprop-2-yn-1-yl)acetamide (isozyme ACC2); Homo sapiens [Clark 2007]
- 0.00003 mM for 1'-[(7-methyl-1H-indazol-5-yl)carbonyl]-6-(2-methyl-1,3-oxazol-4-yl)spiro[chromene-2,4'-piperidin]-4(3H)-one (ACC2); Homo sapiens [Corbett 2010]
- 0.00003 mM for 1-(4-[[4-(4-[[2-(1H-indol-5-yl)-6-(4-methylphenyl)pyridin-4-yl]carbonyl]piperazin-1-yl)piperidin-1-yl]carbonyl]piperidin-1-yl)ethanone (in 250 mM phosphate buffer, at 37°C, pH not specified in the publication); Homo sapiens [Chonan 2010]
- 0.00003 mM for 1-(4-[[4-(4-[[2-(3,4-dimethoxyphenyl)-6-(1H-indol-5-yl)pyridin-4-yl]carbonyl]piperazin-1-yl)piperidin-1-yl]carbonyl]piperidin-1-yl)ethanone (in 250 mM phosphate buffer, at 37°C, pH not specified in the publication); Homo sapiens [Chonan 2010]
- 0.00003 mM for 1-[(7-methyl-1H-indazol-5-yl)carbonyl]-5'-(propan-2-yloxy)spiro[piperidine-4,2'-pyrano[3,2-c]pyridin]-4'(3'H)-one (ACC1); Rattus norvegicus [Corbett 2010]
- 0.00003 mM for N-[(2S)-4-(4-[[6-(propan-2-yloxy)pyridin-3-yl]oxy]phenyl)butan-2-yl]acetamide (isoform ACC2, in 50 mM Tris-acetate, at 37°C, pH not specified in the publication); Homo sapiens [Keil 2010]
- 0.000031 mM for 1'-[(7-methyl-1H-indazol-5-yl)carbonyl]-6-(1-methyl-1H-pyrazol-3-yl)spiro[chromene-2,4'-piperidin]-4(3H)-one (ACC1); Rattus norvegicus [Corbett 2010]
- 0.000031 mM for 1,1,1-trifluoro-2-methylpropan-2-yl 4-[4-([2-[(ethylcarbamoyl)amino]-1-benzothiophen-3-yl]carbonyl)piperazin-1-yl]-piperidine-1-carboxylate hydrochloride (in 60.6 mM Tris acetate, pH 7.5, 0.00132 mM beta-mercaptoethanol, 5 mM magnesium acetate, 8 mM magnesium sulfate, 10 mM sodium citrate and 1 mg/ml bovine serum albumin, at 37°C); Homo sapiens [Chonan 2011]
- 0.000032 mM for 1-(4-[[4-(4-[[2-(1H-indol-5-yl)-6-(3-methoxyphenyl)pyridin-4-yl]carbonyl]piperazin-1-yl)piperidin-1-yl]carbonyl]piperidin-1-yl)ethanone (in 250 mM phosphate buffer, at 37°C, pH not specified in the publication); Homo sapiens [Chonan 2010]
- 0.000032 mM for 1-[4-((4-[4-((2,6-bis[4-(hydroxymethyl)phenyl]pyridin-4-yl)carbonyl)piperazin-1-yl]piperidin-1-yl)carbonyl)piperidin-1-yl]ethanone (ACC1/2); Homo sapiens [Chonan 2009]
- 0.000032 mM for 1-ethyl-3-(3-[[4-(2-ethyl-1,3-dioxo-2,7-diazaspiro[4.5]dec-7-yl)piperidin-1-yl]carbonyl]-1-benzothiophen-2-yl)urea (pH and temperature not specified in the publication); Homo sapiens [Kamata 2012a]
- 0.000032 mM for 1-fluoro-2-methylpropan-2-yl 4-[4-([2-[(ethylcarbamoyl)amino]-6-methyl-1-benzothiophen-3-yl]carbonyl)piperazin-1-yl]piperidine-1-carboxylate hydrochloride (in 60.6 mM Tris acetate, pH 7.5, 0.00132 mM beta-mercaptoethanol, 5 mM magnesium acetate, 8 mM magnesium sulfate, 10 mM sodium citrate and 1 mg/ml bovine serum albumin, at 37°C); Homo sapiens [Chonan 2011]
- 0.000032 mM for propan-2-yl 4-[4-([2-[(ethylcarbamoyl)amino]-5-methyl-1-benzothiophen-3-yl]carbonyl)piperazin-1-yl]piperidine-1-carboxylate maleate (in 60.6 mM Tris acetate, pH 7.5, 0.00132 mM beta-mercaptoethanol, 5 mM magnesium acetate, 8 mM magnesium sulfate, 10 mM sodium citrate and 1 mg/ml bovine serum albumin, at 37°C); Homo sapiens [Chonan 2011]
- 0.000033 mM for 1-(4-[[4-(4-[[2-(2,3-dimethyl-1H-indol-5-yl)-6-(4-methylphenyl)pyridin-4-yl]carbonyl]piperazin-1-yl)piperidin-1-yl]carbonyl]piperidin-1-yl)ethanone (in 60.6 mM Tris acetate, pH 7.5, 0.00132 mM beta-mercaptoethanol, 5 mM magnesium acetate, 8 mM magnesium sulfate, 10 mM sodium citrate and 1 mg/ml bovine serum albumin, at 37°C); Homo sapiens [Chonan 2011]
- 0.000033 mM for 1-(4-[[4-(4-[[2-(2,3-dimethyl-2,3-dihydro-1H-indol-5-yl)-6-phenylpyridin-4-yl]carbonyl]piperazin-1-yl)piperidin-1-yl]carbonyl]piperidin-1-yl)ethanone (in 250 mM phosphate buffer, at 37°C, pH not specified in the publication); Homo sapiens [Chonan 2010]
- 0.000033 mM for 1-(4-[[4-(4-[[2-(3-fluorophenyl)-6-(1H-indol-5-yl)pyridin-4-yl]carbonyl]piperazin-1-yl)piperidin-1-yl]carbonyl]piperidin-1-yl)ethanone (in 250 mM phosphate buffer, at 37°C, pH not specified in the publication); Homo sapiens [Chonan 2010]
- 0.000033 mM for 1-ethyl-3-(3-[[4-(2-ethyl-1-oxo-2,7-diazaspiro[4.5]dec-7-yl)piperidin-1-yl]carbonyl]-1-benzothiophen-2-yl)urea (pH and temperature not specified in the publication); Homo sapiens [Kamata 2012a]
- 0.000033 mM for N-(1-(4'-[4-(propan-2-yloxy)phenoxy]biphenyl-4-yl)ethyl)acetamide (ACC2); Homo sapiens [Haque 2009]
- 0.000033 mM for pseudopeptide pyrrolidinedione inhibitor (pH 8, 20°C); Acinetobacter baumannii [Alves 2011]
- 0.000034 mM for 5'-methoxy-7'-methyl-1-[(7-methyl-1H-indazol-5-yl)carbonyl]spiro[piperidine-4,2'-pyrano[3,2-c]pyridin]-4'(3'H)-one (ACC1); Rattus norvegicus [Corbett 2010]
- 0.000034 mM for N-(3-[2-[2-chloro-4-(cyclopropyloxy)phenoxy]-1,3-thiazol-5-yl]-1-methylprop-2-yn-1-yl)acetamide (isozyme ACC2); Homo sapiens [Clark 2007]
- 0.000035 mM for N-(1-(4'-[4-(phenoxymethyl)phenoxy]biphenyl-4-yl)ethyl)acetamide (ACC1); Homo sapiens [Haque 2009]
- 0.000035 mM for N-(3,4-dimethoxyphenyl)acetamide (ACC1); Rattus norvegicus [Corbett 2010]
- 0.000035 mM for N-(3-[2-[2-bromo-4-(2-methylpropoxy)phenoxy]-1,3-thiazol-5-yl]-1-methylprop-2-yn-1-yl)acetamide (isozyme ACC2); Homo sapiens [Clark 2007]
- 0.000036 mM for 1'-[(2,6-diphenylpyridin-4-yl)carbonyl]-7-piperidin-1-ylspiro[chromene-2,4'-piperidin]-4(3H)-one; Mus musculus [Shinde 2008]
- 0.000036 mM for 1-(4-[[4-(4-[[2-(3-methyl-2,3-dihydro-1H-indol-5-yl)-6-phenylpyridin-4-yl]carbonyl]piperazin-1-yl)piperidin-1-yl]carbonyl]piperidin-1-yl)ethanone (in 250 mM phosphate buffer, at 37°C, pH not specified in the publication); Homo sapiens [Chonan 2010]
- 0.000036 mM for 6,7-dimethyl-1'-[(3-methyl-1H-indazol-6-yl)carbonyl]spiro[chromene-2,4'-piperidin]-4(3H)-one (ACC1); Rattus norvegicus [Corbett 2010]
- 0.000036 mM for N-(1-[4'-(3-propoxyphenoxy)biphenyl-4-yl]ethyl)-1H-pyrazole-4-carboxamide (ACC1); Homo sapiens [Haque 2009]
- 0.000037 mM for (2S)-4-(4-ethoxy-2-methylphenyl)-1-(5-ethyl-1,2,4-oxadiazol-3-yl)-2-methylpiperazine (pH and temperature not specified in the publication); Homo sapiens [Bourbeau 2013]
- 0.000037 mM for (E)-3-biphenyl-4-yl-N-[(S)-2-[(S)-2-methyl-1-((3R,4S)-4-methyl-2,5-dioxo-pyrrolidine-3-carbonyl)-propylcarbamoyl]-1-phenyl-ethyl]-acrylamide (IC50 for the purified recombinant subunits AccA and AccD is 37 nM); Escherichia coli [Freiberg 2004]
- 0.000037 mM for 1-(4-[[4-(4-[[2-(1H-indol-5-yl)-6-(3-methylphenyl)pyridin-4-yl]carbonyl]piperazin-1-yl)piperidin-1-yl]carbonyl]piperidin-1-yl)ethanone (in 250 mM phosphate buffer, at 37°C, pH not specified in the publication); Homo sapiens [Chonan 2010]
- 0.000037 mM for 1-(7-[[4-(3,3-dimethyl-1-oxo-2-oxa-7-azaspiro[4.5]dec-7-yl)piperidin-1-yl]carbonyl]thieno[2,3-b]pyrazin-6-yl)-3-ethylurea (pH and temperature not specified in the publication); Homo sapiens [Kamata 2012a]
- 0.000037 mM for N-[3-[2-(4-ethoxyphenoxy)-1,3-thiazol-5-yl]-1-methylprop-2-yn-1-yl]acetamide (isozyme ACC2); Homo sapiens [Clark 2006]
- 0.000038 mM for 1,1,1-trifluoro-2-methylpropan-2-yl 4-[4-([6-chloro-2-[(ethylcarbamoyl)amino]-1-benzothiophen-3-yl]carbonyl)-piperazin-1-yl]piperidine-1-carboxylate hydrochloride (in 60.6 mM Tris acetate, pH 7.5, 0.00132 mM beta-mercaptoethanol, 5 mM magnesium acetate, 8 mM magnesium sulfate, 10 mM sodium citrate and 1 mg/ml bovine serum albumin, at 37°C); Homo sapiens [Chonan 2011]
- 0.000039 mM for 1'-[(7-methyl-1H-indazol-5-yl)carbonyl]-6-(2-methyl-1,3-oxazol-5-yl)spiro[chromene-2,4'-piperidin]-4(3H)-one (ACC2); Homo sapiens [Corbett 2010]
- 0.000039 mM for N-(1-[4'-(4-benzylphenoxy)biphenyl-4-yl]ethyl)acetamide (ACC1); Homo sapiens [Haque 2009]
- 0.00004 mM for 1-ethyl-3-(3-[[4-(3-ethyl-2,4-dioxo-1-oxa-3,7-diazaspiro[4.5]dec-7-yl)piperidin-1-yl]carbonyl]-1-benzothiophen-2-yl)urea (pH and temperature not specified in the publication); Homo sapiens [Kamata 2012a]
- 0.00004 mM for N-[(1R)-1-[3-[(2S)-4-(4-ethoxy-2-methylphenyl)-2-methylpiperazin-1-yl]-1,2,4-oxadiazol-5-yl]ethyl]acetamide (pH and temperature not specified in the publication); Homo sapiens [Bourbeau 2013]
- 0.000041 mM for 1,1,1-trifluoro-2-methylpropan-2-yl 4-[4-([2-[(ethylcarbamoyl)amino]thieno[2,3-c]pyridin-3-yl]carbonyl)piperazin-1-yl]piperidine-1-carboxylate hydrochloride (in 60.6 mM Tris acetate, pH 7.5, 0.00132 mM beta-mercaptoethanol, 5 mM magnesium acetate, 8 mM magnesium sulfate, 10 mM sodium citrate and 1 mg/ml bovine serum albumin, at 37°C); Homo sapiens [Chonan 2011]
- 0.000041 mM for 1-(3-[[4-(2,3-diethyl-1,4-dioxo-2,3,7-triazaspiro[4.5]dec-7-yl)piperidin-1-yl]carbonyl]-1-benzothiophen-2-yl)-3-methylurea (pH and temperature not specified in the publication); Homo sapiens [Kamata 2012b]
- 0.000041 mM for N-(1-[4'-(3-phenoxyphenoxy)biphenyl-4-yl]ethyl)acetamide (ACC1); Homo sapiens [Haque 2009]
- 0.000042 mM for 1-(4-[[4-(4-[[2-(1H-indazol-6-yl)-6-phenylpyridin-4-yl]carbonyl]piperazin-1-yl)piperidin-1-yl]carbonyl]piperidin-1-yl)ethanone (in 250 mM phosphate buffer, at 37°C, pH not specified in the publication); Homo sapiens [Chonan 2010]
- 0.000042 mM for 1-[4-([4-[4-([2-[4-(hydroxymethyl)phenyl]-6-phenylpyridin-4-yl]carbonyl)piperazin-1-yl]piperidin-1-yl]carbonyl)piperidin-1-yl]ethanone (in 250 mM phosphate buffer, at 37°C, pH not specified in the publication); Homo sapiens [Chonan 2010]
- 0.000042 mM for N-(3-[2-[2-cyano-4-(2-methylpropoxy)phenoxy]-1,3-thiazol-5-yl]-1-methylprop-2-yn-1-yl)acetamide (isozyme ACC2); Homo sapiens [Clark 2007]
- 0.000042 mM for N-(4-hydroxy-3-methoxycyclohexa-2,5-dien-1-yl)acetamide (ACC1); Rattus norvegicus [Corbett 2010]
- 0.000043 mM for 1-(3-[[4-(1',3'-dioxotetrahydro-1H,5'H-spiro[piperidine-3,2'-pyrazolo[1,2-a][1,2]diazepin]-1-yl)piperidin-1-yl]carbonyl]-1-benzothiophen-2-yl)-3-ethylurea (pH and temperature not specified in the publication); Homo sapiens [Kamata 2012b]

References:
[Zhang 2003] Zhang, H.; Yang, Z.; Shen, Y.; Tong, L. Crystal structure of the carboxyltransferase domain of acetyl-coenzyme A carboxylase (2003), Science, 299, 2064-2067.
[Weatherly 2004] Weatherly, S.C.; Volrath, S.L.; Elich, T.D. Expression and characterization of recombinant fungal acetyl-CoA carboxylase and isolation of a soraphen-binding domain (2004), Biochem. J., 380, 105-110.
[Tong 2005] Tong, L. Acetyl-coenzyme A carboxylase: crucial metabolic enzyme and attractive target for drug discovery (2005), Cell. Mol. Life Sci., 62, 1784-1803.
[Freiberg 2004] Freiberg, C.; Brunner, N.A.; Schiffer, G.; Lampe, T.; Pohlmann, J.; Brands, M.; Raabe, M.; Habich, D.; Ziegelbauer, K. Identification and characterization of the first class of potent bacterial acetyl-CoA carboxylase inhibitors with antibacterial activity (2004), J. Biol. Chem., 279, 26066-26073.
[Zhang 2004b] Zhang, H.; Tweel, B.; Li, J.; Tong, L. Crystal structure of the carboxyltransferase domain of acetyl-coenzyme A carboxylase in complex with CP-640186 (2004), Structure, 12, 1683-1691.
[Clark 2006] Clark, R.F.; Zhang, T.; Xin, Z.; Liu, G.; Wang, Y.; Hansen, T.M.; Wang, X.; Wang, R.; Zhang, X.; Frevert, E.U.; Camp, H.S.; Beutel, B.A.; Sham, H.L.; Gu, Y.G. Structure-activity relationships for a novel series of thiazolyl phenyl ether derivatives exhibiting potent and selective acetyl-CoA carboxylase 2 inhibitory activity (2006), Bioorg. Med. Chem. Lett., 16, 6078-6081.
[Clark 2007] Clark, R.F.; Zhang, T.; Wang, X.; Wang, R.; Zhang, X.; Camp, H.S.; Beutel, B.A.; Sham, H.L.; Gu, Y.G. Phenoxy thiazole derivatives as potent and selective acetyl-CoA carboxylase 2 inhibitors: Modulation of isozyme selectivity by incorporation of phenyl ring substituents (2007), Bioorg. Med. Chem. Lett., 17, 1961-1965.
[Cheng 2007] Cheng, D.; Chu, C.H.; Chen, L.; Feder, J.N.; Mintier, G.A.; Wu, Y.; Cook, J.W.; Harpel, M.R.; Locke, G.A.; An, Y.; Tamura, J.K. Expression, purification, and characterization of human and rat acetyl coenzyme A carboxylase (ACC) isozymes (2007), Protein Expr. Purif., 51, 11-21.
[Shinde 2008] Shinde, P.; Srivastava, S.K.; Odedara, R.; Tuli, D.; Munshi, S.; Patel, J.; Zambad, S.P.; Sonawane, R.; Gupta, R.C.; Chauthaiwale, V.; Dutt, C. Synthesis of spiro[chroman-2,4-piperidin]-4-one derivatives as acetyl-CoA carboxylase inhibitors (2008), Bioorg. Med. Chem. Lett., 19, 949-953.
[Benson 2008] Benson, B.K.; Meades, G.J.; Grove, A.; Waldrop, G.L. DNA inhibits catalysis by the carboxyltransferase subunit of acetyl-CoA carboxylase: implications for active site communication (2008), Protein Sci., 17, 34-42.
[Kaushik 2009] Kaushik, V.K.; Kavana, M.; Volz, J.M.; Weldon, S.C.; Hanrahan, S.; Xu, J.; Caplan, S.L.; Hubbard, B.K. Characterization of recombinant human acetyl-CoA carboxylase-2 steady-state kinetics (2009), Biochim. Biophys. Acta, 1794, 961-967.
[Haque 2009] Haque, T.S.; Liang, N.; Golla, R.; Seethala, R.; Ma, Z.; Ewing, W.R.; Cooper, C.B.; Pelleymounter, M.A.; Poss, M.A.; Cheng, D. Potent biphenyl- and 3-phenyl pyridine-based inhibitors of acetyl-CoA carboxylase (2009), Bioorg. Med. Chem. Lett., 19, 5872-5876.
[Chonan 2009] Chonan, T.; Oi, T.; Yamamoto, D.; Yashiro, M.; Wakasugi, D.; Tanaka, H.; Ohoka-Sugita, A.; Io, F.; Koretsune, H.; Hiratate, A. (4-Piperidinyl)-piperazine: a new platform for acetyl-CoA carboxylase inhibitors (2009), Bioorg. Med. Chem. Lett., 19, 6645-6648.
[Corbett 2010] Corbett, J.W.; Freeman-Cook, K.D.; Elliott, R.; Vajdos, F.; Rajamohan, F.; Kohls, D.; Marr, E.; Zhang, H.; Tong, L.; Tu, M.; Murdande, S.; Doran, S.D.; Houser, J.A.; Song, W.; Jones, C.J.; Coffey, S.B.; Buzon, L.; Minich, M.L.; Dirico, K.J.; Tapley, S.; McPherson, R.K.; Sugarman, E.; Harwood, H.J.; Esler, W. Discovery of small molecule isozyme non-specific inhibitors of mammalian acetyl-CoA carboxylase 1 and 2 (2010), Bioorg. Med. Chem. Lett., 20, 2383-2388.
[Chonan 2010] Chonan, T.; Tanaka, H.; Yamamoto, D.; Yashiro, M.; Oi, T.; Wakasugi, D.; Ohoka-Sugita, A.; Io, F.; Koretsune, H.; Hiratate, A. Design and synthesis of disubstituted (4-piperidinyl)-piperazine derivatives as potent acetyl-CoA carboxylase inhibitors (2010), Bioorg. Med. Chem. Lett., 20, 3965-3968.
[Chonan 2011] Chonan, T.; Wakasugi, D.; Yamamoto, D.; Yashiro, M.; Oi, T.; Tanaka, H.; Ohoka-Sugita, A.; Io, F.; Koretsune, H.; Hiratate, A. Discovery of novel (4-piperidinyl)-piperazines as potent and orally active acetyl-CoA carboxylase 1/2 non-selective inhibitors: F-Boc and triF-Boc groups are acid-stable bioisosteres for the Boc group (2011), Bioorg. Med. Chem., 19, 1580-1593.
[Keil 2010] Keil, S.; Mueller, M.; Zoller, G.; Haschke, G.; Schroeter, K.; Glien, M.; Ruf, S.; Focken, I.; Herling, A.W.; Schmoll, D. Identification and synthesis of novel inhibitors of acetyl-CoA carboxylase with in vitro and in vivo efficacy on fat oxidation (2010), J. Med. Chem., 53, 8679-8687.
[Alves 2011] Alves, J.; Westling, L.; Peters, E.C.; Harris, J.L.; Trauger, J.W. Cloning, expression, and enzymatic activity of Acinetobacter baumannii and Klebsiella pneumoniae acetyl-coenzyme A carboxylases (2011), Anal. Biochem., 417, 103-111.
[Kamata 2012a] Kamata, M.; Yamashita, T.; Kina, A.; Funata, M.; Mizukami, A.; Sasaki, M.; Tani, A.; Funami, M.; Amano, N.; Fukatsu, K. Design, synthesis, and structure-activity relationships of novel spiro-piperidines as acetyl-CoA carboxylase inhibitors (2012), Bioorg. Med. Chem. Lett., 22, 3643-3647.
[Kamata 2012b] Kamata, M.; Yamashita, T.; Kina, A.; Tawada, M.; Endo, S.; Mizukami, A.; Sasaki, M.; Tani, A.; Nakano, Y.; Watanabe, Y.; Furuyama, N.; Funami, M.; Amano, N.; Fukatsu, K. Symmetrical approach of spiro-pyrazolidinediones as acetyl-CoA carboxylase inhibitors (2012), Bioorg. Med. Chem. Lett., 22, 4769-4772.
[Bourbeau 2013] Bourbeau, M.P.; Siegmund, A.; Allen, J.G.; Shu, H.; Fotsch, C.; Bartberger, M.D.; Kim, K.W.; Komorowski, R.; Graham, M.; Busby, J.; Wang, M.; Meyer, J.; Xu, Y.; Salyers, K.; Fielden, M.; Veniant, M.M.; Gu, W. Piperazine oxadiazole inhibitors of acetyl-CoA carboxylase (2013), J. Med. Chem., 56, 10132-10141.
[Evans 2017] Evans, A.; Ribble, W.; Schexnaydre, E.; Waldrop, G.L. Acetyl-CoA carboxylase from Escherichia coli exhibits a pronounced hysteresis when inhibited by palmitoyl-acyl carrier protein (2017), Arch. Biochem. Biophys., 636, 100-109 .